epofenonane
Daphnia magna, Comparative Toxicogenomics Database, MeSH C012154

Epofenonane results in increased expression of mRNA:
- CPAP3-A2, LBFABP, MGST3, PNLIPRP3, PRSS1, VMO1 (PMID 24038158)

Epofenonane results in decreased expression of mRNA:
- MOXD1, NELFB, SEC14L2_2 (PMID 24038158)
